Relations between molecules in a Homo sapiens pathway from PathBank.
Pathway Commons derived these pairs by rule from the database's reactions. Any PMIDs belong to those reactions, and may not test the pair.

- Each of ADH1A, HAAO catalyses a step that precedes the step catalysed by COMT.
- ALDH3A1 catalyses a step that precedes the step catalysed by COMT [PMID 1847521, 2071588, 11306106].
- AOC1 catalyses a step that precedes the step catalysed by ALDH3A1 [PMID 2071588, 8920635, 9653080, 10344773, 11306106, 12072962 and 1 more].
- COMT catalyses a step that precedes the step catalysed by MAOA [PMID 1847521, 3996536, 4398930, 7057187, 8515683, 8920635 and 8 more].
- DBH catalyses a step that precedes the step catalysed by COMT [PMID 567644, 14416204, 17880176]; MAOA [PMID 567644, 8920635, 9653080, 11812236, 14416204, 15035803]; PNMT [PMID 567644, 11900856, 13863458, 14416204].
- DCT catalyses a step that precedes the step catalysed by TYR [PMID 11171088].
- DDC catalyses a step that precedes the step catalysed by AOC1; DBH [PMID 567644, 4091266, 14416204]; MAOA [PMID 1540578, 2590185, 2764901, 4091266, 6408492, 8211186 and 3 more].
- GOT1 catalyses a step that precedes the step catalysed by TAT [PMID 6128088, 7460273, 7999802, 27827456].
- GSTZ1 catalyses a step that precedes the step catalysed by FAH [PMID 1998338, 2195095, 5027618, 8364576, 9396740, 10373324 and 5 more].
- HGD catalyses a step that precedes the step catalysed by GSTZ1 [PMID 8782815, 9396740, 10373324, 10876237, 11327815, 12852784 and 4 more].
- HPD catalyses a step that precedes the step catalysed by HGD [PMID 3037254, 5487549, 8782815, 9728330, 10876237, 10942115 and 8 more].
- MAOA catalyses a step that precedes the step catalysed by ADH1A [PMID 3466164, 8920635, 9653080, 15035803]; ALDH3A1 [PMID 2071588, 3753983, 4156831, 6422947, 8255365, 8920635 and 9 more].
- PNMT catalyses a step that precedes the step catalysed by COMT [PMID 11900856, 13863458, 17880176]; MAOA [PMID 8920635, 9653080, 15035803].
- TAT catalyses a step that precedes the step catalysed by DDC, MIF; GOT1 [PMID 6128088, 7460273, 7999802, 27827456]; HPD [PMID 3037254, 5487549, 6128088, 7999802, 9728330, 10942115 and 7 more].
- TYR catalyses a step that precedes the step catalysed by DBH.
- Each of 3,4-dihydroxyphenylethyleneglycol, 3,4-dihydroxymandelic acid, (3,4-dihydroxyphenyl)acetic acid is consumed under control of COMT [PMID 11160877].
- Each of Thuringione, N(2)-[4-(indol-3-yl)butanoyl]-L-glutamine, 3-Methoxytyramine is consumed under control of MAOA.
- 5,6,7,8-tetrahydrobiopterin is consumed under control of DDC.
- Each of water, 4-fumarylacetoacetic acid is consumed under control of FAH.
- dioxygen is consumed under control of DBH, HGD, HPD.
- S-adenosyl-L-methionine is consumed under control of PNMT.
- tyramine is consumed under control of AOC1, TYR; MAOA [PMID 10647887, 21405131].
- L-dopa is consumed under control of DDC; TYR [PMID 5294951, 23053666].
- L-dopachrome is consumed under control of DCT, TYR.
- 4-hydroxyphenylpyruvic acid is consumed under control of HPD, MIF, TAT.
- L-glutamic acid is consumed under control of TAT.
- L-aspartic acid is consumed under control of GOT1.
- L-tyrosine is consumed under control of DDC; TAT [PMID 1973834].
- dopamine is consumed under control of COMT [PMID 11160877]; DBH; MAOA [PMID 26721607].
- (R)-noradrenaline is consumed under control of COMT [PMID 11160877]; MAOA [PMID 10647887, 18361446, 21405131]; PNMT.
- 5,6-dihydroxyindole-2-carboxylic acid is consumed under control of TYR.
- 5,6-dihydroxyindole is consumed under control of TYR [PMID 1429711, 3089298, 7813420, 9758418, 16965273, 17083485 and 2 more].
- 3,4-dihydroxymandelaldehyde is consumed under control of ADH1A [PMID 3466164]; ALDH3A1 [PMID 10424772, 12616643].
- 3-methoxy-4-hydroxyphenylglycolaldehyde is consumed under control of ALDH3A1.
- 3,4-dihydroxyphenylacetaldehyde is consumed under control of HAAO.
- (4-hydroxy-3-methoxyphenyl)acetaldehyde is consumed under control of ALDH3A1 [PMID 6422947, 9732974].
- guaiacol is consumed under control of COMT.
- (R)-adrenaline is consumed under control of COMT [PMID 10064789, 11160877]; MAOA.
- L-ascorbic acid is consumed under control of DBH.
- 2-oxoglutaric acid is consumed under control of GOT1, TAT.
- homogentisic acid is consumed under control of HGD.
- 4-maleylacetoacetic acid is consumed under control of GSTZ1.
- 3,4-dihydroxyphenylethyleneglycol is used to produce Vanylglycol, catechol.
- Each of Thuringione, N(2)-[4-(indol-3-yl)butanoyl]-L-glutamine is used to produce 3-methoxy-4-hydroxyphenylglycolaldehyde, ammonia, hydrogen peroxide.
- 5,6,7,8-tetrahydrobiopterin is used to produce 4a-hydroxytetrahydrobiopterin [PMID 2575455, 8101641, 8889590, 9450897, 9642259, 9920892 and 5 more]; dopamine.
- Each of water, 4-fumarylacetoacetic acid is used to produce acetoacetic acid, fumaric acid.
- dioxygen is used to produce (R)-noradrenaline, 4-maleylacetoacetic acid, carbon dioxide, dehydroascorbic acid, homogentisic acid, water.
- S-adenosyl-L-methionine is used to produce S-adenosyl-L-homocysteine [PMID 1528988, 1594447, 1847521, 1965190, 2001229, 2403362 and 29 more]; (R)-adrenaline.
- tyramine is used to produce (4-hydroxy-3-methoxyphenyl)acetaldehyde, L-dopa, dopamine; ammonia, hydrogen peroxide [PMID 4016087, 17400359, 19588076].
- L-dopa is used to produce 4a-hydroxytetrahydrobiopterin, dopamine; L-dopaquinone [PMID 5294951, 10903891].
- L-dopachrome is used to produce 5,6-dihydroxyindole, 5,6-dihydroxyindole-2-carboxylic acid.
- 4-hydroxyphenylpyruvic acid is used to produce 2-hydroxy-3-(4-hydroxyphenyl)prop-2-enoic acid, 2-oxoglutaric acid, L-tyrosine, carbon dioxide, homogentisic acid.
- L-glutamic acid is used to produce 2-oxoglutaric acid, L-tyrosine.
- L-dopaquinone is used to produce leucodopachrome [PMID 5294951, 16743827, 18435614, 18920770].
- L-aspartic acid is used to produce L-glutamic acid, oxaloacetic acid.
- L-tyrosine is used to produce 4-hydroxyphenylpyruvic acid, L-glutamic acid, tyramine.
- dopamine is used to produce (R)-noradrenaline, 3,4-dihydroxyphenylacetaldehyde, 3-Methoxytyramine, ammonia, catechol, dehydroascorbic acid, hydrogen peroxide, water.
- (R)-noradrenaline is used to produce (R)-adrenaline, 3,4-dihydroxymandelaldehyde, S-adenosyl-L-homocysteine, Thuringione, ammonia, catechol, hydrogen peroxide.
- Each of 5,6-dihydroxyindole-2-carboxylic acid, indole-5,6-quinone is used to produce Melanin.
- 5,6-dihydroxyindole is used to produce indole-5,6-quinone.
- 3,4-dihydroxymandelic acid is used to produce Vanillylmandelic acid, catechol.
- 3,4-dihydroxymandelaldehyde is used to produce 3,4-dihydroxyphenylethyleneglycol [PMID 3466164]; 3,4-dihydroxymandelic acid [PMID 3466164, 10424772, 11790142, 11958479, 12604221, 12616643].
- 3-methoxy-4-hydroxyphenylglycolaldehyde is used to produce Vanillylmandelic acid.
- 3,4-dihydroxyphenylacetaldehyde is used to produce (3,4-dihydroxyphenyl)acetic acid.
- (4-hydroxy-3-methoxyphenyl)acetaldehyde is used to produce 4-hydroxyphenylacetic acid; homovanillic acid [PMID 1898068, 6422947, 9732974, 17379813, 18621017].
- guaiacol is used to produce 3-Methoxytyramine, N(2)-[4-(indol-3-yl)butanoyl]-L-glutamine, Thuringione, Vanillylmandelic acid, Vanylglycol, catechol, homovanillic acid.
- (R)-adrenaline is used to produce 3,4-dihydroxymandelaldehyde, N(2)-[4-(indol-3-yl)butanoyl]-L-glutamine, catechol, hydrogen peroxide, methylamine.
- L-ascorbic acid is used to produce (R)-noradrenaline, dehydroascorbic acid, water.
- 2-oxoglutaric acid is used to produce 4-hydroxyphenylpyruvic acid, L-glutamic acid, oxaloacetic acid.
- (3,4-dihydroxyphenyl)acetic acid is used to produce catechol, homovanillic acid.
- homogentisic acid is used to produce 4-maleylacetoacetic acid.
- 4-maleylacetoacetic acid is used to produce 4-fumarylacetoacetic acid.
- leucodopachrome is used to produce L-dopachrome.
- 3-Methoxytyramine is used to produce (4-hydroxy-3-methoxyphenyl)acetaldehyde, ammonia, hydrogen peroxide.
- ADH1A controls production of 3,4-dihydroxyphenylethyleneglycol [PMID 3466164].
- ALDH3A1 controls production of 4-hydroxyphenylacetic acid, Vanillylmandelic acid; 3,4-dihydroxymandelic acid [PMID 10424772, 12616643]; homovanillic acid [PMID 6422947, 9732974].
- AOC1 controls production of ammonia [PMID 19764817]; hydrogen peroxide [PMID 2051998, 3111885, 7040832, 8144586, 8920635, 9119395 and 11 more]; (4-hydroxy-3-methoxyphenyl)acetaldehyde.
- COMT controls production of 3-Methoxytyramine, N(2)-[4-(indol-3-yl)butanoyl]-L-glutamine, Thuringione, Vanillylmandelic acid, Vanylglycol, catechol; homovanillic acid [PMID 1847521, 13416264].
- DBH controls production of (R)-noradrenaline, dehydroascorbic acid, water.
- DCT controls production of 5,6-dihydroxyindole-2-carboxylic acid.
- DDC controls production of 4a-hydroxytetrahydrobiopterin, dopamine, tyramine.
- FAH controls production of acetoacetic acid, fumaric acid.
- GOT1 controls production of L-glutamic acid, oxaloacetic acid.
- GSTZ1 controls production of 4-fumarylacetoacetic acid.
- HAAO controls production of (3,4-dihydroxyphenyl)acetic acid.
- HGD controls production of 4-maleylacetoacetic acid.
- HPD controls production of carbon dioxide, homogentisic acid.
- MAOA controls production of ammonia [PMID 4398930, 6408492, 8211186, 8515683]; hydrogen peroxide [PMID 2764901, 3996536, 4156831, 4398930, 6408492, 8211186 and 12 more]; methylamine; 3,4-dihydroxymandelaldehyde [PMID 8211186, 8920635, 9653080, 15035803]; 3-methoxy-4-hydroxyphenylglycolaldehyde [PMID 3996536, 8920635, 9653080, 15035803]; 3,4-dihydroxyphenylacetaldehyde [PMID 8920635, 9653080, 11812236, 15035803]; (4-hydroxy-3-methoxyphenyl)acetaldehyde [PMID 10867119].
- MIF controls production of 2-hydroxy-3-(4-hydroxyphenyl)prop-2-enoic acid.
- PNMT controls production of (R)-adrenaline, S-adenosyl-L-homocysteine.
- TAT controls production of 2-oxoglutaric acid, 4-hydroxyphenylpyruvic acid, L-glutamic acid; L-tyrosine [PMID 1973834].
- TYR controls production of L-dopa [PMID 5294951]; L-dopaquinone [PMID 4853153, 5294951, 6766744, 9770375, 11812790, 12028586 and 4 more]; 5,6-dihydroxyindole, Melanin, dopamine, indole-5,6-quinone.
- Each of 3,4-dihydroxyphenylethyleneglycol, (R)-noradrenaline, 3,4-dihydroxymandelic acid reacts with guaiacol.
- 5,6,7,8-tetrahydrobiopterin reacts with L-dopa.
- water reacts with 4-fumarylacetoacetic acid.
- dioxygen reacts with 4-hydroxyphenylpyruvic acid, L-ascorbic acid, dopamine, homogentisic acid.
- S-adenosyl-L-methionine reacts with (R)-noradrenaline.
- 4-hydroxyphenylpyruvic acid reacts with L-glutamic acid.
- Each of L-aspartic acid, L-tyrosine reacts with 2-oxoglutaric acid.
- dopamine reacts with L-ascorbic acid, guaiacol.
- guaiacol reacts with (3,4-dihydroxyphenyl)acetic acid, (R)-adrenaline.

Genes (18): ADH1A, ALDH3A1, AOC1, COMT, DBH, DCT, DDC, FAH, GOT1, GSTZ1, HAAO, HGD, HPD, MAOA, MIF, PNMT, TAT, TYR
Small molecules (52): (3,4-dihydroxyphenyl)acetic acid; (4-hydroxy-3-methoxyphenyl)acetaldehyde; (R)-adrenaline; (R)-noradrenaline; 2-hydroxy-3-(4-hydroxyphenyl)prop-2-enoic acid; 2-oxoglutaric acid; 3,4-dihydroxymandelaldehyde; 3,4-dihydroxymandelic acid; 3,4-dihydroxyphenylacetaldehyde; 3,4-dihydroxyphenylethyleneglycol; 3-Methoxytyramine; 3-methoxy-4-hydroxyphenylglycolaldehyde; 4-fumarylacetoacetic acid; 4-hydroxyphenylacetic acid; 4-hydroxyphenylpyruvic acid; 4-maleylacetoacetic acid; 4a-hydroxytetrahydrobiopterin; 5,6,7,8-tetrahydrobiopterin; 5,6-dihydroxyindole; 5,6-dihydroxyindole-2-carboxylic acid; L-ascorbic acid; L-aspartic acid; L-dopa; L-dopachrome; L-dopaquinone; L-glutamic acid; L-tyrosine; Melanin; N(2)-[4-(indol-3-yl)butanoyl]-L-glutamine; S-adenosyl-L-homocysteine; S-adenosyl-L-methionine; Thuringione; Vanillylmandelic acid; Vanylglycol; acetoacetic acid; ammonia; carbon dioxide; catechol; dehydroascorbic acid; dioxygen; dopamine; fumaric acid; guaiacol; homogentisic acid; homovanillic acid; hydrogen peroxide; indole-5,6-quinone; leucodopachrome; methylamine; oxaloacetic acid; tyramine; water

Pathway: Dopamine beta-Hydroxylase Deficiency